Sesquiterpene biosynthesis in Cannabis sativa (Hemp) (Marijuana)

Class: Sesquiterpene biosynthesis

Member: Farnesyl pyrophosphate synthase 1, gene FPPS1, UniProt A0A7J6HWR9, EC 2.5.1.10, 2.5.1.1
  isopentenyl diphosphate + dimethylallyl diphosphate => (2E)-geranyl diphosphate + diphosphate [RHEA:22408]
  isopentenyl diphosphate + (2E)-geranyl diphosphate => (2E,6E)-farnesyl diphosphate + diphosphate [RHEA:19361]
  Cofactors: Mg(2+)
  Location: Cytoplasm. Nucleus
  Function: Catalyzes the sequential condensation of isopentenyl pyrophosphate with the allylic pyrophosphates, dimethylallyl pyrophosphate, and then with the resultant geranylpyrophosphate to the ultimate product farnesyl pyrophosphate.
  Evidence for the pathway: by similarity
Member: Farnesyl pyrophosphate synthase 2, gene FPPS2, UniProt A0A1V0QSH7, EC 2.5.1.10, 2.5.1.1
  isopentenyl diphosphate + dimethylallyl diphosphate => (2E)-geranyl diphosphate + diphosphate [RHEA:22408]
  isopentenyl diphosphate + (2E)-geranyl diphosphate => (2E,6E)-farnesyl diphosphate + diphosphate [RHEA:19361]
  Cofactors: Mg(2+)
  Location: Cytoplasm. Nucleus
  Function: Catalyzes the sequential condensation of isopentenyl pyrophosphate with the allylic pyrophosphates, dimethylallyl pyrophosphate, and then with the resultant geranylpyrophosphate to the ultimate product farnesyl pyrophosphate.
  Evidence for the pathway: by similarity
